A compound

Properties:
* Formula: C9H14N2O7R2

Name of this compound: Protein serine D-xyloside
KEGG compound C03637

Cross-references:
* PubChem: 6420
* ChEBI: 8573
